MNXR147865: acetaldehyde oxime hydro-lyase

Reaction: Nitrile (MNXM728772) + H2O (WATER) = Aldoxime (MNXM728809)
Not balanced or not checked.
EC numbers: 4.8.1.2 (aliphatic aldoxime dehydratase)

The same reaction in each source database:
- KEGG R02827 (acetaldehyde oxime hydro-lyase): Aldoxime <=> Nitrile + H2O
